MNXR123279: tRNA dimethylallyltransferase

Reaction: diphosphate + N6-(3-methylbut-2-en-1-yl)-adenosine37 in tRNA = dimethylallyl diphosphate + an adenosine37 in tRNA
Mass and charge balanced.
Compounds:
- diphosphate (MNXM11; chebi:33019), HO7P2, charge -3, SMILES [H]OP(=O)([O-])OP(=O)([O-])[O-]
- N6-(3-methylbut-2-en-1-yl)-adenosine37 in tRNA (MNXM147218; metacycM:6-Dimethylallyladenosine37-tRNAs), C15H19N5O10P2*2, charge -2, SMILES [*]OP(=O)([O-])OC[C@H]1O[C@@H](N2C=NC3=C(NCC=C(C)C)N=CN=C32)[C@H](O)[C@@H]1OP(=O)([O-])O[*]
- dimethylallyl diphosphate (MNXM132; chebi:57623), C5H9O7P2, charge -3, SMILES CC(C)=CCOP(=O)([O-])OP(=O)([O-])[O-]
- an adenosine37 in tRNA (MNXM148893; metacycM:tRNA-Adenosines-37), C10H11N5O10P2*2, charge -2, SMILES [*]OP(=O)([O-])OC[C@H]1O[C@@H](N2C=NC3=C(N)N=CN=C32)[C@H](O)[C@@H]1OP(=O)([O-])O[*]
EC numbers: 2.5.1.75 (tRNA dimethylallyltransferase)

The same reaction in each source database:
- MetaCyc RXN0-6274: prenyl diphosphate + an adenosine37 in tRNA => N6-(3-methylbut-2-en-1-yl)-adenosine37 in tRNA + diphosphate
